Curated chemical-gene interactions, Comparative Toxicogenomics Database
Organism: organism not stated

The compound results in decreased activity of protein:
- GSK3B, JAK3 (PMID 33285127)

Effects on cell and tissue processes:
- the compound results in increased positive regulation of NLRP3 inflammasome complex assembly (PMID 29642561)

Compound: Nigericin (MeSH D009550)
